Pathway figure: Molecular signaling in temporomandibular joint osteoarthritis
Paper: Molecular signaling in temporomandibular joint osteoarthritis. Ke Lu, et al. J Orthop Translat. 2022 Jan;32:21-27. PMC9072795, F1
Possible Homo sapiens genes, matched automatically to the figure's text: CTNNB1, GAL, GART, MMP13, ADAMTS4, ADAMTS5, SMAD3, IHH, SMO, FGFR1, FGFR3, MED12, GLI2, GLI3, ADAM10
Possible Mus musculus genes, matched automatically to the figure's text: Ctnnb1, Gal, Gart, Hk, Mmp13, Adamts4, Adamts5, ci, Smad3, Ihh, Smo, Fgfr1, Fgfr3, Med12, Gli2, Gli3, Adam10

Caption: Schematic diagram of multiple signaling pathways in TMJ OA chondrocytes. Alterations of Wnt/β-catenin, TGF-β, Ihh, FGF, NF-κB, and Notch signaling pathways lead to increased expression of matrix degrading proteases, including MMPs and Adamts4/5, promoting cartilage degradation. The activation of Wnt/β-catenin signaling also affect subchondral bone of TMJ. The activation of Ihh pathway affects chondrocyte differentiation and maturation through PTHrP. The activation of NF-κB, and Notch pathways induces inflammation and accelerates TMJ OA development.
